Protein: Src (src proto-oncogene, non-receptor tyrosine kinase)
Species: Mus musculus
Database: PhosphoSitePlus regulatory sites
Protein type: EC 2.7.10.2; KINASE; Kinase, protein; Oncoprotein; Protein kinase, TK; Protein kinase, tyrosine (non-receptor)
UniProt: P05480-1

Modified sites with a known effect (9):
- S74 phosphorylation: NSSDTVTsPQRAGPL | process: cell differentiation, induced; transcription, induced | PMID 33798451
- Y133 phosphorylation: LSTGQTGyIPSNYVA | domain SH3_1 | process: cell cycle regulation; cell growth, altered | PMID 8663329
- Y138 phosphorylation: TGYIPSNyVAPSDSI | process: cell cycle regulation; cell growth, altered | PMID 8663329
- Y221 phosphorylation: KLDSGGFyITSRTQF | domain SH2 | function: molecular association, regulation | protein binding: GRB2 (induced) | PMID 11713208
- Y418 phosphorylation: RLIEDNEyTARQGAK | domain PK_Tyr_Ser-Thr | function: activity, induced; protein degradation; receptor internalization, induced; ubiquitination; enzymatic activity, induced; phosphorylation | process: cell adhesion, induced; transcription, induced; signaling pathway regulation; neural plasticity; endocytosis, induced; autophagy, induced; cell growth, induced; cell differentiation, induced; autophagy, inhibited | note: induces mitophagy | PMID 24526685; 33550461; 34054566; 34307363; 34417202; 34675079; 35536885; 35798842; 36614217; 36906292; 37184335; 37572323; 37793899
- Y424 phosphorylation: RLIEDNEyTARQGAK | domain PK_Tyr_Ser-Thr | function: activity, induced; molecular association, regulation; phosphorylation; enzymatic activity, induced | process: cell differentiation, altered; cytoskeletal reorganization | protein binding: GRB2 (induced) | note: represses osteoblast differentiation; required for normal organization of actin cytoskeleton and for bone resorption. | PMID 11713208; 14739300; 20228840; 2460746; 30622194; 33203880
- Y527 phosphorylation: LQAFLEDyFTSTEPQ | function: enzymatic activity, inhibited | PMID 30622194
- Y529 phosphorylation: FTSTEPQyQPGENL_ | function: enzymatic activity, inhibited | process: cell differentiation, inhibited; cell differentiation, altered | PMID 36906292; 7691597
- Y535 phosphorylation: FTSTEPQyQPGENL_ | function: molecular association, regulation; enzymatic activity, inhibited; enzymatic activity, induced | process: transcription, inhibited; signaling pathway regulation; cell growth, altered | protein binding: Afadin (disrupted); GRB2 (induced) | note: transcription of miR-99a inhibited.; growth and transformation regulated through Cul5 | PMID 11713208; 17491594; 19147357; 21383697
